Paraoxon
Magallana gigas, Comparative Toxicogenomics Database, MeSH D010261

Paraoxon results in decreased activity of protein:
- ACHE (PMID 15683842)
